A functional overview of E
In situ proteo-metabolomics reveals metabolite secretion by the acid mine drainage bio-indicator, Euglena mutabilis. David Halter, et al. ISME J. 2012 Jul;6(7):1391-1402. PMC3379634, F4

A functional overview of E. mutabilis main metabolic traits determined from proteomic and metabolomic data. For each metabolic pathway shown in the figure, examples of metabolites are indicated (blue). Enzymes involved in those metabolic pathways are represented by a red line when identified by the proteomic approach and a blue line otherwise. In the extracellular medium, only metabolites found in the water at the study site and shown to be secreted by E. mutabilis in vitro were represented. Those possibly used as nutrient by Thiomonas sp. and Ca. F. communificans according to our previous analysis are represented in green and in brown, respectively ().
